A human disease entry

Genes
* (EDSCL1) COL5A1 (collagen type V alpha 1 chain)
* (EDSCL2) COL5A2 (collagen type V alpha 2 chain)
* (EDSCL3) THBS2 (thrombospondin 2)
* (EDSCLL1) TNXB (tenascin XB)
* (EDSCLL2) AEBP1 (AE binding protein 1)

Pathways
* Cytoskeleton in muscle cells (hsa04820)
* Integrin signaling (hsa04518)
* Focal adhesion (hsa04510)
* ECM-receptor interaction (hsa04512)

Networks
* Cytoskeleton in muscle cells (nt06539)
* Integrin signaling (nt06548)

Name of this disease: Ehlers-Danlos syndrome
KEGG disease H00802
Category: Congenital malformation

Ehlers-Danlos syndrome (EDS) is an inherited heterogeneous group of connective tissue disorders, characterized by abnormal collagen synthesis, affecting skin, ligaments, joints, blood vessels and other organs. Most EDS subtypes are caused by mutations in genes encoding the fibrillar collagens, or in genes coding for enzymes involved in the post-translational modification of these collagens. EDS can be classified into 13 subtypes: classical type (EDSCL), classical-like type (EDSCLL), cardiac-valvular type (EDSCV), vascular type (EDSVASC), hypermobility type (EDSHMB), arthrochalasia type (EDSARTH), dermatospraxis type (EDSDERMS), kyphoscoliosis type (EDSKSCL), brittle cornea syndrome (BCS), spondylodysplastic type (EDSSPD), musculocontractural type (EDSMC), myopathic type (EDSMYP), and periodontal type (EDSPD).

Subgroups
* EDS classical type
* EDS classical-like type
* EDS cardiac-valvular type
* EDS vascular type
* EDS hypermobility type
* EDS arthrochalasia type
* EDS dermatospraxis type
* EDS kyphoscoliosis type
* Brittle cornea syndrome
* EDS spondylodysplastic type
* EDS musculocontractural type
* EDS myopathic type
* EDS periodontal type
* Combined osteogenesis imperfecta and EDS

Classification
* Human diseases in ICD-11 classification > 20 Developmental anomalies > Multiple developmental anomalies or syndromes > LD28  Syndromes with connective tissue involvement as a major feature
* Pathway-based classification of diseases > Cellular processes > nt06548  Integrin signaling
* Pathway-based classification of diseases > Cellular processes > nt06539  Cytoskeleton in muscle cells

Comment
* The EDS classification was revised in 2017.

Cross-references
* ICD-11: LD28.1
* MeSH: D004535
* OMIM: 130000 130010 620865 130020 606408 618000

References
* Malfait F et al. The 2017 international classification of the Ehlers-Danlos syndromes. Am J Med Genet C Semin Med Genet 175:8-26 (2017) doi:10.1002/ajmg.c.31552
* Parapia LA and Jackson C. Ehlers-Danlos syndrome--a historical review. Br J Haematol 141:32-5 (2008) doi:10.1111/j.1365-2141.2008.06994.x
* De Paepe A and Malfait F. Bleeding and bruising in patients with Ehlers-Danlos syndrome and other collagen vascular disorders. Br J Haematol 127:491-500 (2004) doi:10.1111/j.1365-2141.2004.05220.x
* Wenstrup RJ et al. A splice-junction mutation in the region of COL5A1 that codes for the carboxyl propeptide of pro alpha 1(V) chains results in the gravis form of the Ehlers-Danlos syndrome (type I). Hum Mol Genet 5:1733-6 (1996) PMID:8923000 [EDSCL1]
* Michalickova K et al. Mutations of the alpha2(V) chain of type V collagen impair matrix assembly and produce ehlers-danlos syndrome type I. Hum Mol Genet 7:249-55 (1998) PMID:9425231 [EDSCL2]
* Hadar N et al. Heterozygous THBS2 pathogenic variant causes Ehlers-Danlos syndrome with prominent vascular features in humans and mice. Eur J Hum Genet 32:550-557 (2024) PMID:38433265 [EDSCL3]
* Burch GH et al. Tenascin-X deficiency is associated with Ehlers-Danlos syndrome. Nat Genet 17:104-8 (1997) PMID:9288108 [EDSCLL1]
* Blackburn PR et al. Bi-allelic Alterations in AEBP1 Lead to Defective Collagen Assembly and Connective Tissue Structure Resulting in a Variant of Ehlers-Danlos Syndrome. Am J Hum Genet 102:696-705 (2018) PMID:29606302 [EDSCLL2]
